Prophages and mobile genetic elements

Organism: Bacillus subtilis 168
Source: SubtiWiki functional category

Sub-categories: Prophages; Mobile genetic elements
